Organism: Carboxydothermus hydrogenoformans Z-2901
Source: RegPrecise 3
Regulator type: Transcription factor
Regulation mode: repressor
Size: 2 genes in 2 operons
Method: comparative genomics reconstruction; positions are relative to the first gene's start codon

Regulated operons:
- bioY2. Site: AGGTTAAC-(15)-GTTGACAA at -15 (score 7.2). Genes: bioY2 (CHY_1642): Substrate-specific component BioY of biotin ECF transporter.
- bioB. Site: TTGTTAAC-(15)-GTTGACAA at -83 (score 9). Genes: bioB (CHY_0889): Biotin synthase (EC 2.8.1.6).

Regulon: BirA regulon
Biological process: Biotin biosynthesis
Effector: Biotin
Regulator family: BirA
Regulator locus tag: CHY_2371
Regulog: BirA - Thermoanaerobacterales
